Xylostasin (cpd17705) in ModelSEED biochemistry

formula C17H38N4O10, charge 4; SMILES [NH3+]C[C@H]1O[C@H](O[C@H]2[C@H](O[C@@H]3O[C@H](CO)[C@H](O)[C@H]3O)[C@@H](O)[C@H]([NH3+])C[C@@H]2[NH3+])[C@H]([NH3+])[C@@H](O)[C@@H]1O; InChIKey NSKGQURZWSPSBC-FEIQWUCZSA-R

KEGG C17584; MetaCyc CPD-14196

Formed in:
- H2O [inside] + ATP [inside] + Xylostasin [inside] => ADP [inside] + Phosphate [inside] + H+ [inside] + Xylostasin [outside] (rxn18820, EC 3.6.3.44)